titanium dioxide
Laeonereis acuta, Comparative Toxicogenomics Database, MeSH C009495

Titanium dioxide results in increased activity of protein:
- GSR (PMID 27234316)

Interactions in context:
- [titanium dioxide co-treated with Arsenic] results in increased activity of GSR protein (PMID 27234316)

Effects on cell and tissue processes:
- [titanium dioxide co-treated with Arsenic] results in increased cellular response to DNA damage stimulus (PMID 27234316)
- [titanium dioxide co-treated with Arsenic] results in increased lipid catabolic process (PMID 27234316)
- [titanium dioxide co-treated with Arsenic] results in increased reactive oxygen species biosynthetic process (PMID 27234316)
